GDP-L-fucose synthase (TSTA3, UniProt Q13630)

Organism: Homo sapiens
EC: 1.1.1.271
Copies in the complex: 2

Function:
Two step NADP-dependent conversion of GDP-4-dehydro-6-deoxy-D-mannose to GDP-fucose, involving an epimerase and a reductase reaction.

Reactions catalysed:
GDP-L-fucose + NADP <=> GDP-4-Dehydro-6-deoxy-D-mannose + NADPH